TRG-GLU (cpd29601) in ModelSEED biochemistry

Formed in:
- H2O + TRG-GLN <=> NH3 + TRG-GLU (rxn27757, EC 3.5.1.-)
- H2O + TRG-GLUME <=> Methanol + TRG-GLU (rxn27990, EC 3.1.1.-)
Consumed in:
- S-Adenosyl-L-methionine + TRG-GLU <=> S-Adenosyl-homocysteine + TRG-GLUME (rxn27761, EC 2.1.1.-)